MNXR123716: 4alpha-hydroxymethyl-5alpha-cholesta-8,24-dien-3beta-ol dehydrogenase

Reaction: 2 an oxidized b-type cytochrome (MNXM726594) + 4alpha-formylzymosterol (MNXM739479) + 2 H2O (WATER) = 2 a reduced b-type cytochrome (MNXM726611) + O2 (MNXM735438) + 4alpha-hydroxymethylzymosterol (MNXM741158)
Not balanced or not checked.
Compounds:
- an oxidized b-type cytochrome (MNXM726594; metacycM:Cytochromes-B-Oxidized), C34H30FeN4O4*, charge -1, SMILES [*][Fe-]123N4C5=CC6=[N+]1C(=CC1=C(C=C)C(C)=C(C=C7C(C)=C(CCC(=O)[O-])C(=[N+]72)C=C4C(CCC(=O)[O-])=C5C)N13)C(C)=C6C=C
- 4alpha-formylzymosterol (MNXM739479; chebi:146131), C28H44O2, charge 0, SMILES CC(C)=CCC[C@@H](C)[C@H]1CC[C@H]2C3=C(CC[C@]12C)[C@@]1(C)CC[C@H](O)[C@@H](C=O)[C@@H]1CC3
- H2O (WATER; mnx:WATER), H2O, charge 0, SMILES [H]O[H]
- a reduced b-type cytochrome (MNXM726611; metacycM:Cytochromes-B-Reduced), C34H30FeN4O4*, charge -2, SMILES [*][Fe-2]123N4C5=CC6=[N+]1C(=CC1=C(C=C)C(C)=C(C=C7C(C)=C(CCC(=O)[O-])C(=[N+]72)C=C4C(CCC(=O)[O-])=C5C)N13)C(C)=C6C=C
- O2 (MNXM735438; chebi:15379), O2, charge 0, SMILES O=O
- 4alpha-hydroxymethylzymosterol (MNXM741158; chebi:146130), C28H46O2, charge 0, SMILES CC(C)=CCC[C@@H](C)[C@H]1CC[C@H]2C3=C(CC[C@]12C)[C@@]1(C)CC[C@H](O)[C@@H](CO)[C@@H]1CC3

The same reaction in each source database:
- MetaCyc RXN66-316 (4alpha-hydroxymethyl-5alpha-cholesta-8,24-dien-3beta-ol dehydrogenase): 4alpha-hydroxymethyl-5alpha-cholesta-8,24-dien-3beta-ol + 2 a ferrocytochrome b5 + dioxygen + 2 H+ => 4alpha-formyl-5alpha-cholesta-8,24-dien-3beta-ol + 2 a ferricytochrome b5 + 2 H2O
